Pathway figure: Anti-ARDS pathway of YQHYJD in KEGG
Paper: Study on Intervention Mechanism of Yiqi Huayu Jiedu Decoction on ARDS Based on Network Pharmacology. Xu Liang, et al. Evid Based Complement Alternat Med. 2020;2020:4782470. PMC7439204, F5
Possible Homo sapiens genes, matched automatically to the figure's text: EGF, CBL, TGFA, AR, SRC, JUN, MYC, SHE, GRB2, NRG2, MTOR, BAD, NRG3, NRG4

Caption: The anti-ARDS pathway of YQHYJD in KEGG. The red nodes represent the known disease targets, the yellow nodes represent the putative drug targets. The pink nodes represent the common targets, and the green nodes represent the targets in the pathway.
